Reaction: 2-Aminobenzoyl-AIK (MNXM162797) + IG-3-nitrotyrosine (MNXM167975) = 2-Aminobenzoyl-AIKIG-3-nitrotyrosine (MNXM165690) + H2O (WATER)
Not balanced or not checked.
Compounds:
- 2-Aminobenzoyl-AIK (MNXM162797; sabiorkM:26026)
- IG-3-nitrotyrosine (MNXM167975; sabiorkM:26073)
- 2-Aminobenzoyl-AIKIG-3-nitrotyrosine (MNXM165690; sabiorkM:26074)
- H2O (WATER; mnx:WATER), H2O, charge 0, SMILES [H]O[H]

The same reaction in each source database:
- SABIO-RK: H2O + 2-Aminobenzoyl-AIKIG-3-nitrotyrosine = 2-Aminobenzoyl-AIK + IG-3-nitrotyrosine

Names: streptopain
EC numbers: 3.4.22.10 (streptopain)
Source identifiers: SABIO-RK 10916
MetaNetX MNXR130153
